Organism: Homo sapiens
Source: CollecTRI2
Regulator class: DNA-binding transcription factor
Content: signed links from curated resources and from text mining of abstracts (ExTRI2); counts in brackets are statements of an increase or a decrease

Repressed targets (1):
- GATA3 (GATA binding protein 3): ExTRI2, GEREDB, NTNU Curated (0 up, 3 down); PMID 12077251

Regulator: ZC3H8 (zinc finger CCCH-type containing 8)
